iEC1364_W: Sulfite metabolism
Organism: Escherichia coli W
1 reaction and 1 gene.
The model file names no subsystems; reactions are grouped by the subsystem or pathway that their identifiers have in BiGG, VMH, KEGG or MetaCyc, so a group may be only a fragment of its pathway.

1. Cyanide sulfurtransferase (CYANST), EC 2.8.1.1
   Hydrogen cyanide + Thiosulfate => H+ + Sulfite + Thiocyanate  (cytosol)
   Genes: glpE [ECW_m3682]